Kim2021 - Development of a Genome-Scale Metabolic Model and Phenome Analysis of the Probiotic Escherichia coli Strain Nissle 1917 (BioModels BIOMD0000001062): Reactions with no subsystem (part 1 of 7)
Organism: Escherichia coli
896 reactions and 480 genes.

- H2O + Diphosphate → H+ + 2 Phosphate in the cytosol. Inorganic diphosphatase (EC 3.6.1.1), encoded by umpG [ECOLIN_RS15345] or ppx [ECOLIN_RS14205] or ppa [ECOLIN_RS24530].
- Alpha-D-Ribose 1-phosphate ⇌ Alpha-D-Ribose 5-phosphate in the cytosol. Phosphopentomutase (EC 5.4.2.7, 5.4.2.2), encoded by deoB [ECOLIN_RS25160].
- Alpha-D-Ribose 5-phosphate + D-Xylulose 5-phosphate ⇌ Glyceraldehyde 3-phosphate + Sedoheptulose 7-phosphate in the cytosol. Transketolase (EC 2.2.1.1), encoded by tktA [ECOLIN_RS16330] or tktB [ECOLIN_RS14065].
- D-Fructose 6-phosphate ⇌ Dihydroxyacetone + Glyceraldehyde 3-phosphate in the cytosol. Fructose 6-phosphate aldolase (EC 4.1.2), encoded by fsaA [ECOLIN_RS04390] or fsaB [ECOLIN_RS22790].
- Dihydroxyacetone + Phosphoenolpyruvate → Dihydroxyacetone phosphate + Pyruvate in the cytosol. Dihydroxyacetone phosphotransferase (EC 2.7.1.121), encoded by dhaK [ECOLIN_RS07265] and dhaM [ECOLIN_RS07255] and ptsI [ECOLIN_RS13880] and ptsH [ECOLIN_RS13875] and dhaL [ECOLIN_RS07260].
- Dihydroxyacetone phosphate + H2O → Dihydroxyacetone + Phosphate in the cytosol. Alkaline phosphatase (EC 3.1.3.2, 3.1.3.1), encoded by yqaB [ECOLIN_RS15000].
- H2O + Pyruvate + Ubiquinone-8 → Acetate + CO2 + Ubiquinol-8 in the cytosol. Pyruvate oxidase, encoded by poxB [ECOLIN_RS04635].
- Oxalate + Acetyl-CoA ⇌ Acetate + Oxalyl-CoA in the cytosol. Acetyl-CoA:oxalate CoA-transferase, encoded by yfdE [ECOLIN_RS13645].
- Formyl-CoA(4-) + Oxalate ⇌ Formate + Oxalyl-CoA in the cytosol. Formyl-CoA Transferase (EC 2.8.3.16), encoded by frc [ECOLIN_RS13660].
- Formate + H+ → CO2 + Hydrogen in the cytosol. Formate-hydrogen lyase, encoded by fdhF [ECOLIN_RS23625] and hycD [ECOLIN_RS15210] and hycC [ECOLIN_RS15215] and hycB [ECOLIN_RS15220] and hycF [ECOLIN_RS15200] and hycE [ECOLIN_RS15205] and hycG [ECOLIN_RS15195]. Closed in the default model.
- L-Aspartate 4-semialdehyde + Pyruvate → 2,3-Dihydrodipicolinate + 2 H2O + H+ in the cytosol. Dihydrodipicolinate synthase, encoded by dapA [ECOLIN_RS14145].
- 2,3-Dihydrodipicolinate + H+ + Nicotinamide adenine dinucleotide phosphate - reduced → 2,3,4,5-Tetrahydrodipicolinate + Nicotinamide adenine dinucleotide phosphate in the cytosol. Dihydrodipicolinate reductase (NADPH) (EC 1.3.1.26), encoded by dapB [ECOLIN_RS00160].
- 2 Flavodoxin semi oxidized + Coenzyme A + Pyruvate ⇌ 2 Flavodoxin reduced + Acetyl-CoA + CO2 + H+ in the cytosol. Pyruvate synthase, encoded by (ydbK [ECOLIN_RS08095] and fldA [ECOLIN_RS03710]) or (ydbK [ECOLIN_RS08095] and fldB [ECOLIN_RS16130]).
- Acetyl-CoA + Butyrate (n-C4:0) → Butanoyl-CoA + Acetate in the cytosol. Acetyl-CoA:butyrate-CoA transferase (EC 2.8.3.8), encoded by (atoA [ECOLIN_RS12975] and atoD [ECOLIN_RS12970]) or ydiF [ECOLIN_RS09465].
- Acetyl-CoA + Spermidine → N1-Acetylspermidine + Coenzyme A + H+ in the cytosol. Spermidine acetyltransferase (EC 2.3.1.57), encoded by speG [ECOLIN_RS08855].
- Acetyl-CoA + Spermidine → N8-Acetylspermidine + Coenzyme A + H+ in the cytosol. Spermidine acetyltransferase (N8) (EC 2.6.1.29, 2.3.1.57), encoded by speG [ECOLIN_RS08855].
- DTDP-4-amino-4,6-dideoxy-D-galactose + Acetyl-CoA → DTDP-4-acetamido-4,6-dideoxy-D-galactose + Coenzyme A + H+ in the cytosol. DTDP-4-amino-4,6-dideoxy-D-glucose acetyltransferase (EC 2.3.1.210), encoded by rffC [ECOLIN_RS21755].
- DTDP-4-acetamido-4,6-dideoxy-D-galactose + Undecaprenyl-diphospho-N-acetylglucosamine-N-acetylmannosaminuronate → Undecaprenyl-diphospho N-acetylglucosamine-N-acetylmannosaminuronate-N-acetamido-4,6-dideoxy-D-galactose + DTDP + H+ in the cytosol. DTDP-N-4-acetamido-4,6-dideoxy-D-galactose transferase (EC 2.4.1.325), encoded by wecF [ECOLIN_RS21770].
- DTDP + H+ + Phosphoenolpyruvate → DTTP + Pyruvate in the cytosol. RE2954, encoded by pykA [ECOLIN_RS10330].
- DTTP + H2O → DTMP + H+ + Diphosphate in the cytosol. Nucleoside triphosphate pyrophosphorylase (dttp) (EC 3.6.1.19, 3.6.1.9), encoded by mazG [ECOLIN_RS15510] or nudI [ECOLIN_RS13115] or yhdE [ECOLIN_RS18610].
- 2-dehydro-3-deoxy-D-arabinonate ⇌ Glycolaldehyde + Pyruvate in the cytosol. 2-dehydro-3-deoxy-D-arabinonate Aldolase, encoded by yjhH [ECOLIN_RS26965].
- 4-Hydroxy-L-threonine ⇌ Glycolaldehyde + Glycine in the cytosol. 4-hydroxy-L-threonine aldolase, encoded by ltaE [ECOLIN_RS04630].
- Gly asp L + H2O ⇌ L-Aspartate + Glycine in the cytosol. Aminopeptidase, encoded by pepD [ECOLIN_RS01800].
- L-Aspartate + Ubiquinone-8 → Iminoaspartate + H+ + Ubiquinol-8 in the cytosol. L-aspartate oxidase, encoded by nadB [ECOLIN_RS14570].
- L-Aspartate + Fumarate → H+ + Iminoaspartate + Succinate in the cytosol. L-aspartate oxidase (EC 1.5.99), encoded by nadB [ECOLIN_RS14570].
- Ubiquinone-8 + Succinate → Fumarate + Ubiquinol-8 in the cytosol. Succinate dehydrogenase (irreversible), encoded by sdhC [ECOLIN_RS03845] and sdhD [ECOLIN_RS03850] and sdhA [ECOLIN_RS03855] and sdhB [ECOLIN_RS03860].
- Fumarate + Menaquinol 8 → Succinate + Menaquinone 8 in the cytosol. Fumarate reductase, encoded by frdC [ECOLIN_RS24140] and frdD [ECOLIN_RS24135] and frdB [ECOLIN_RS26280] and frdA [ECOLIN_RS24150].
- Menaquinone 8 + (S)-Dihydroorotate → Menaquinol 8 + Orotate in the cytosol. Dihydroorotic acid (menaquinone-8), encoded by pyrD [ECOLIN_RS04965].
- Dimethyl sulfoxide + Menaquinol 8 → Dimethyl sulfide + H2O + Menaquinone 8 in the cytosol. Dimethyl sulfoxide reductase (Menaquinol 8), encoded by (ynfG [ECOLIN_RS08880] and ynfH [ECOLIN_RS08885] and ynfF [ECOLIN_RS08875] and ynfE [ECOLIN_RS08870]) or (dmsB [ECOLIN_RS04760] and dmsC [ECOLIN_RS04765] and dmsA [ECOLIN_RS04755]).
- Glycolate + Menaquinone 8 → Glyoxylate + Menaquinol 8 in the cytosol. Glycolate oxidase, encoded by glcD [ECOLIN_RS17140] and glcE [ECOLIN_RS17135] and glcF [ECOLIN_RS17130].
- Trimethylamine N-oxide + H+ + Menaquinol 8 → Trimethylamine + H2O + Menaquinone 8 in the cytosol. Trimethylamine N-oxide reductase (menaquinol 8), encoded by (dmsB [ECOLIN_RS04760] and dmsC [ECOLIN_RS04765] and dmsA [ECOLIN_RS04755]) or (ynfG [ECOLIN_RS08880] and ynfH [ECOLIN_RS08885] and ynfF [ECOLIN_RS08875] and ynfE [ECOLIN_RS08870]).
- H+ + Menaquinone 8 + Nicotinamide adenine dinucleotide - reduced → Menaquinol 8 + Nicotinamide adenine dinucleotide in the cytosol. NADH dehydrogenase (menaquinone-8 & 0 protons), encoded by ndh [ECOLIN_RS06400] or yieF [ECOLIN_RS21380] or kefF [ECOLIN_RS00250] or wrbA [ECOLIN_RS05235].
- Menaquinol 8 + 2 O2 → 2 H+ + Menaquinone 8 + 2 Superoxide anion in the cytosol. Quinol monooxygenase (menaquinol 8), encoded by ygiN [ECOLIN_RS17455].
- Glycerol 3-phosphate + Menaquinone 8 → Dihydroxyacetone phosphate + Menaquinol 8 in the cytosol. Glycerol-3-phosphate dehydrogenase (menaquinone-8), encoded by glpC [ECOLIN_RS13075] and glpB [ECOLIN_RS13070] and glpA [ECOLIN_RS13065].
- Selenate + Menaquinol 8 → H2O + Menaquinone 8 + Selenite in the cytosol. Selenate reductase, encoded by ynfG [ECOLIN_RS08880] and ynfH [ECOLIN_RS08885] and ynfF [ECOLIN_RS08875] and ynfE [ECOLIN_RS08870].
- L-Malate + Menaquinone 8 → Menaquinol 8 + Oxaloacetate in the cytosol. Malate dehydrogenase (menaquinone 8 as acceptor), encoded by mqo [ECOLIN_RS12910].
- L-Aspartate + Menaquinone 8 → H+ + Iminoaspartate + Menaquinol 8 in the cytosol. L-aspartate oxidase, encoded by nadB [ECOLIN_RS14570].
- L-Lactate + Menaquinone 8 → Menaquinol 8 + Pyruvate in the cytosol. L-Lactate dehydrogenase (menaquinone) (EC 1.1.2.3), encoded by (ykgE [ECOLIN_RS02000] and ykgG [ECOLIN_RS02010] and ykgF [ECOLIN_RS02005]) or lldD [ECOLIN_RS20580].
- 2-dehydro-3-deoxy-L-rhamnonate ⇌ L-Lactaldehyde + Pyruvate in the cytosol. 2-keto-3-deoxy-L-rhamnonate aldolase, encoded by yfaU [ECOLIN_RS13085].
- L-Lactaldehyde + H+ + Nicotinamide adenine dinucleotide - reduced → (S)-Propane-1,2-diol + Nicotinamide adenine dinucleotide in the cytosol. Lacaldehyde reductase (S-propane-1,2-diol forming) (EC 1.1.1.77), encoded by fucO [ECOLIN_RS15605]. Closed in the default model.
- H+ + L-Lactaldehyde + Nicotinamide adenine dinucleotide phosphate - reduced → (S)-Propane-1,2-diol + Nicotinamide adenine dinucleotide phosphate in the cytosol. Lacaldehyde reductase (S-propane-1,2-diol forming), encoded by yahK [ECOLIN_RS02125].
- Coenzyme A + Flavodoxin (oxidized) - obsolete + H+ + Pyruvate → Acetyl-CoA + CO2 + Flavodoxin (reduced) - obsolete in the cytosol. Pyruvate flavodoxin oxidoreductase (EC 1.2.7.-, 1.2.7.1), encoded by (fldA [ECOLIN_RS03710] and ydbK [ECOLIN_RS08095]) or (fldB [ECOLIN_RS16130] and ydbK [ECOLIN_RS08095]).
- Acetyl-CoA + D-Glucosamine 1-phosphate → N-Acetyl-D-glucosamine 1-phosphate + Coenzyme A + H+ in the cytosol. Glucosamine-1-phosphate N-acetyltransferase (EC 2.3.1.4, 2.3.1.157), encoded by glmU [ECOLIN_RS21460].
- N-Acetyl-D-glucosamine 1-phosphate + UTP + H+ → UDP-N-acetyl-D-glucosamine + Diphosphate in the cytosol. UDP-N-acetylglucosamine diphosphorylase (EC 2.7.7.23), encoded by glmU [ECOLIN_RS21460].
- UDP-N-acetyl-D-glucosamine + Undecaprenyl phosphate → UMP + Undecaprenyl diphospho N-acetyl-glucosamine in the cytosol. UDP-N-acetylglucosamine:undecaprenylphosphate N-acetylglucosamine -1-phosphate transferase, encoded by wecA [ECOLIN_RS21725].
- Undecaprenyl phosphate + UDPglucose ⇌ Undecaprenol-diphosphate-glucose + UMP in the cytosol. Undecaprenyl-phosphate glucose phosphotransferase, encoded by wcaJ [ECOLIN_RS12065].
- Undecaprenyl diphospho N-acetyl-glucosamine + UDP-N-acetyl-D-mannosaminouronate → Undecaprenyl-diphospho-N-acetylglucosamine-N-acetylmannosaminuronate + H+ + UDP in the cytosol. UDP-N-acetyl-D-mannosaminuronic acid transferase (EC 2.4.1.180), encoded by rffM [ECOLIN_RS21780].
- Poly-?-1,6-N-acetyl-D-glucosamine + UDP ⇌ UDP-N-acetyl-D-glucosamine in the cytosol. Poly-?-1,6-N-acetyl-D-glucosamine synthase, encoded by pgaD [ECOLIN_RS05325] and pgaC [ECOLIN_RS05330].
- Hexanoyl-CoA (n-C6:0CoA) + Acetyl-CoA ⇌ 3-Oxooctanoyl-CoA + Coenzyme A in the cytosol. Acetyl-CoA C-acyltransferase (hexanoyl-CoA) (r) (EC 2.3.1.9), encoded by fadI [ECOLIN_RS13555] or fadA [ECOLIN_RS22165].
- Decanoyl-CoA (n-C10:0CoA) + Acetyl-CoA ⇌ 3-Oxododecanoyl-CoA + Coenzyme A in the cytosol. Acetyl-CoA C-acyltransferase (decanoyl-CoA) (r) (EC 2.3.1.9), encoded by fadA [ECOLIN_RS22165] or fadI [ECOLIN_RS13555].
- Acetyl-CoA + Maltose ⇌ Acetyl-maltose + Coenzyme A in the cytosol. Maltose O-acetyltransferase (EC 2.3.1.79), encoded by maa [ECOLIN_RS02735].
- Acetyl-CoA + Anthranilate → N-Acetylanthranilate + Coenzyme A in the cytosol. Acetyl-CoA:anthranilate acetyltransferase, encoded by nhoA [ECOLIN_RS08450].
- Acetyl-CoA + D-Glucose ⇌ 6-Acetyl-D-glucose + Coenzyme A in the cytosol. D-glucose O-acetyltransferase (EC 2.3.1.79), encoded by maa [ECOLIN_RS02735].
- Hexanoate (n-C6:0) + Acetyl-CoA → Acetate + Hexanoyl-CoA (n-C6:0CoA) in the cytosol. Acetyl-CoA:hexanoate-CoA transferase (EC 2.8.3.8), encoded by (atoA [ECOLIN_RS12975] and atoD [ECOLIN_RS12970]) or ydiF [ECOLIN_RS09465].
- H2O + Hexanoyl-CoA (n-C6:0CoA) → Coenzyme A + H+ + Hexanoate (n-C6:0) in the cytosol. Fatty-acid-CoA thioesterase (hexanoate), encoded by tesB [ECOLIN_RS02705].
- Flavin adenine dinucleotide oxidized + Hexanoyl-CoA (n-C6:0CoA) ⇌ Flavin adenine dinucleotide reduced + Trans-Hex-2-enoyl-CoA in the cytosol. Acyl-CoA dehydrogenase (hexanoyl-CoA) (EC 1.3.99.3), encoded by fadE [ECOLIN_RS01745].
- 3-Oxooctadecanoyl-CoA + Coenzyme A ⇌ Acetyl-CoA + Palmitoyl-CoA (n-C16:0CoA) in the cytosol. Acetyl-CoA acyltransferase (hexadecanoyl-CoA), (r), encoded by fadI [ECOLIN_RS13555] or fadA [ECOLIN_RS22165].
- Acetyl-CoA + L-Methionine ⇌ N-Acetylmethionine + Coenzyme A + H+ in the cytosol. L-amino acid N-acyltransferase, encoded by mnaT [ECOLIN_RS08345].
- Aminomethylphosphonate + Acetyl-CoA → 2-N-acetamidomethylphosphonate + Coenzyme A in the cytosol. Aminoalkylphosphonate N-acetyltransferase, encoded by phnO [ECOLIN_RS23705].
- Coenzyme A + Nicotinamide adenine dinucleotide + Pyruvate → Acetyl-CoA + CO2 + Nicotinamide adenine dinucleotide - reduced in the cytosol. Pyruvate dehydrogenase (EC 1.8.1.4, 1.2.1.51, 1.2.4.1, 2.3.1.12), encoded by aceF [ECOLIN_RS00645] and lpd [ECOLIN_RS00650] and aceE [ECOLIN_RS00640].
- L-Lactate + Nicotinamide adenine dinucleotide ⇌ Pyruvate + Nicotinamide adenine dinucleotide - reduced + H+ in the cytosol. L-Lactate dehydrogenase (NAD), encoded by ECOLIN_RS23455.
- H+ + Menaquinone 8 + Nicotinamide adenine dinucleotide phosphate - reduced → Menaquinol 8 + Nicotinamide adenine dinucleotide phosphate in the cytosol. NADPH Quinone Reductase (Menaquinone-8), encoded by mdaB [ECOLIN_RS17450].
- 2 Superoxide anion + 2 H+ → Hydrogen peroxide + O2 in the cytosol. Superoxide dismutase (EC 1.15.1.1), encoded by sodA [ECOLIN_RS22515] or sodB [ECOLIN_RS09230].
- Propanoyl-CoA + Succinate → Propionate (n-C3:0) + Succinyl-CoA in the cytosol. Propanoyl-CoA: succinate CoA-transferase (EC 2.8.3.1), encoded by scpA [ECOLIN_RS16230].
- Propionate (n-C3:0) + ATP + Coenzyme A → Propanoyl-CoA + ADP + Phosphate in the cytosol. Acetate-CoA ligase (ADP-forming) (EC 6.2.1.13), encoded by acs [ECOLIN_RS23550] or prpE [ECOLIN_RS02165].
- ADP + Propanoyl phosphate ⇌ ATP + Propionate (n-C3:0) in the cytosol. Propionate kinase (EC 2.7.2.15), encoded by tdcD [ECOLIN_RS17930].
- Succinyl-CoA → (S)-Methylmalonyl-CoA in the cytosol. Methylmalonyl-CoA mutase, encoded by scpA [ECOLIN_RS16230].
- 2-Demethylmenaquinol 8 + Fumarate → 2-Demethylmenaquinone 8 + Succinate in the cytosol. Fumarate reductase (EC 1.3.99.1), encoded by frdC [ECOLIN_RS24140] and frdD [ECOLIN_RS24135] and frdB [ECOLIN_RS26280] and frdA [ECOLIN_RS24150].
- 2-Demethylmenaquinone 8 + Glycolate → 2-Demethylmenaquinol 8 + Glyoxylate in the cytosol. Glycolate oxidase, encoded by glcD [ECOLIN_RS17140] and glcE [ECOLIN_RS17135] and glcF [ECOLIN_RS17130].
- 2-Demethylmenaquinol 8 + H+ + Trimethylamine N-oxide → 2-Demethylmenaquinone 8 + H2O + Trimethylamine in the cytosol. Trimethylamine N-oxide reductase (demethylmenaquinol 8), encoded by dmsB [ECOLIN_RS04760] and dmsC [ECOLIN_RS04765] and dmsA [ECOLIN_RS04755].
- 2-Demethylmenaquinone 8 + Glycerol 3-phosphate → 2-Demethylmenaquinol 8 + Dihydroxyacetone phosphate in the cytosol. Glycerol-3-phosphate dehydrogenase (demethylmenaquinone-8) (EC 1.1.99.5), encoded by glpC [ECOLIN_RS13075] and glpB [ECOLIN_RS13070] and glpA [ECOLIN_RS13065].
- 2-Demethylmenaquinol 8 + Dimethyl sulfoxide → 2-Demethylmenaquinone 8 + Dimethyl sulfide + H2O in the cytosol. Dimethyl sulfoxide reductase (Demethylmenaquinol 8), encoded by dmsB [ECOLIN_RS04760] and dmsC [ECOLIN_RS04765] and dmsA [ECOLIN_RS04755].
- 2-Demethylmenaquinone 8 + H+ + Nicotinamide adenine dinucleotide - reduced → 2-Demethylmenaquinol 8 + Nicotinamide adenine dinucleotide in the cytosol. NADH dehydrogenase (demethylmenaquinone-8 & 0 protons), encoded by ndh [ECOLIN_RS06400] or wrbA [ECOLIN_RS05235] or kefF [ECOLIN_RS00250] or yieF [ECOLIN_RS21380].
- 2-Demethylmenaquinol 8 + S-Adenosyl-L-methionine → S-Adenosyl-L-homocysteine + H+ + Menaquinol 8 in the cytosol. S-adenosylmethione:2-demthylmenaquinole methyltransferase (menaquinone 8) (EC 2.1.1.163), encoded by ubiE [ECOLIN_RS22115].
- 2-Demethylmenaquinone 8 + H+ + Nicotinamide adenine dinucleotide phosphate - reduced → 2-Demethylmenaquinol 8 + Nicotinamide adenine dinucleotide phosphate in the cytosol. NADPH Quinone Reductase (2-Demethylmenaquinone-8), encoded by mdaB [ECOLIN_RS17450].
- 2-Demethylmenaquinone 8 + S-Adenosyl-L-methionine → S-Adenosyl-L-homocysteine + H+ + Menaquinone 8 in the cytosol. S-adenosylmethione:2-demethylmenaquinone methyltransferase, encoded by ubiE [ECOLIN_RS22115].
- 3 Fumarate + Protoporphyrinogen IX → Protoporphyrin + 3 Succinate in the cytosol. Protoporphyrinogen oxidase (anaerobic) (EC 1.3.3.4), encoded by hemG [ECOLIN_RS22200].
- 2-C-methyl-D-erythritol 2,4-cyclodiphosphate + 2 Flavodoxin reduced + H+ → 2 Flavodoxin semi oxidized + 1-hydroxy-2-methyl-2-(E)-butenyl 4-diphosphate + H2O in the cytosol. 2C-methyl-D-erythritol 2,4 cyclodiphosphate dehydratase, encoded by (ispG [ECOLIN_RS14290] and fldB [ECOLIN_RS16130]) or (ispG [ECOLIN_RS14290] and fldA [ECOLIN_RS03710]).
- 2 Flavodoxin semi oxidized + Nicotinamide adenine dinucleotide phosphate - reduced → 2 Flavodoxin reduced + H+ + Nicotinamide adenine dinucleotide phosphate in the cytosol. Flavodoxin reductase (NADPH), encoded by (fpr [ECOLIN_RS22600] and fldB [ECOLIN_RS16130]) or (fpr [ECOLIN_RS22600] and fldA [ECOLIN_RS03710]).
- ATP + 2 Flavodoxin reduced + 2 H+ → DATP + 2 Flavodoxin semi oxidized + H2O in the cytosol. Ribonucleoside-triphosphate reductase (ATP) (flavodoxin), encoded by (fpr [ECOLIN_RS22600] and fldA [ECOLIN_RS03710] and nrdD [ECOLIN_RS24585] and nrdG [ECOLIN_RS24580]) or (fpr [ECOLIN_RS22600] and fldB [ECOLIN_RS16130] and nrdD [ECOLIN_RS24585] and nrdG [ECOLIN_RS24580]) or (fldA [ECOLIN_RS03710] and nrdD [ECOLIN_RS24585]) or (fldB [ECOLIN_RS16130] and nrdD [ECOLIN_RS24585]).
- DATP + H2O + H+ → DITP(4-) + Ammonium in the cytosol. DATP amine hydrolysis (spontaneous), spontaneous (no gene).
- DITP(4-) + H2O → DIDP; 2'-deoxyinosine-5'-diphosphate(3-) + H+ + Phosphate in the cytosol. Nucleoside-triphosphatase (dITP), encoded by yjjX [ECOLIN_RS25220].
- DATP + H2O → DAMP + H+ + Diphosphate in the cytosol. Nucleoside triphosphate pyrophosphorylase (datp) (EC 3.6.1.19, 3.6.1.9), encoded by nudB [ECOLIN_RS10385] or mazG [ECOLIN_RS15510].
- 2 Flavodoxin reduced + GTP + 2 H+ → DGTP + 2 Flavodoxin semi oxidized + H2O in the cytosol. Ribonucleoside-triphosphate reductase (GTP) (flavodoxin), encoded by (fpr [ECOLIN_RS22600] and fldB [ECOLIN_RS16130] and nrdD [ECOLIN_RS24585] and nrdG [ECOLIN_RS24580]) or (fldB [ECOLIN_RS16130] and nrdD [ECOLIN_RS24585]) or (fpr [ECOLIN_RS22600] and fldA [ECOLIN_RS03710] and nrdD [ECOLIN_RS24585] and nrdG [ECOLIN_RS24580]) or (fldA [ECOLIN_RS03710] and nrdD [ECOLIN_RS24585]).
- CTP + 2 Flavodoxin reduced + 2 H+ → DCTP + 2 Flavodoxin semi oxidized + H2O in the cytosol. Ribonucleoside-triphosphate reductase (CTP) (flavodoxin), encoded by (fpr [ECOLIN_RS22600] and fldA [ECOLIN_RS03710] and nrdD [ECOLIN_RS24585] and nrdG [ECOLIN_RS24580]) or (fpr [ECOLIN_RS22600] and fldB [ECOLIN_RS16130] and nrdD [ECOLIN_RS24585] and nrdG [ECOLIN_RS24580]) or (fldB [ECOLIN_RS16130] and nrdD [ECOLIN_RS24585]) or (fldA [ECOLIN_RS03710] and nrdD [ECOLIN_RS24585]).
- 2 Flavodoxin reduced + 2 H+ + UTP → DUTP + 2 Flavodoxin semi oxidized + H2O in the cytosol. Ribonucleoside-triphosphate reductase (UTP) (flavodoxin), encoded by (fpr [ECOLIN_RS22600] and fldA [ECOLIN_RS03710] and nrdD [ECOLIN_RS24585] and nrdG [ECOLIN_RS24580]) or (fpr [ECOLIN_RS22600] and fldB [ECOLIN_RS16130] and nrdD [ECOLIN_RS24585] and nrdG [ECOLIN_RS24580]) or (fldA [ECOLIN_RS03710] and nrdD [ECOLIN_RS24585]) or (fldB [ECOLIN_RS16130] and nrdD [ECOLIN_RS24585]).
- 1-hydroxy-2-methyl-2-(E)-butenyl 4-diphosphate + H+ + Nicotinamide adenine dinucleotide - reduced → Dimethylallyl diphosphate + H2O + Nicotinamide adenine dinucleotide in the cytosol. 1-hydroxy-2-methyl-2-(E)-butenyl 4-diphosphate reductase (dmpp) (EC 1.17.1.2), encoded by ispH [ECOLIN_RS00145].
- 1-hydroxy-2-methyl-2-(E)-butenyl 4-diphosphate + H+ + Nicotinamide adenine dinucleotide - reduced → H2O + Isopentenyl diphosphate + Nicotinamide adenine dinucleotide in the cytosol. 1-hydroxy-2-methyl-2-(E)-butenyl 4-diphosphate reductase (ipdp) (EC 1.17.1.2), encoded by ispH [ECOLIN_RS00145].
- Farnesyl diphosphate + 8 Isopentenyl diphosphate → Undecaprenyl diphosphate + 8 Diphosphate in the cytosol. Undecaprenyl diphosphate synthase (EC 2.5.1.31), encoded by ispU [ECOLIN_RS00950].
- H2O + Undecaprenyl diphosphate → H+ + Phosphate + Undecaprenyl phosphate in the cytosol. Undecaprenyl-diphosphatase, encoded by ybjG [ECOLIN_RS04470] or pgpB [ECOLIN_RS07715] or bacA [ECOLIN_RS17655].
- Undecaprenyl phosphate + UDP-N-acetylmuramoyl-L-alanyl-D-glutamyl-meso-2,6-diaminopimeloyl-D-alanyl-D-alanine → Undecaprenyl-diphospho-N-acetylmuramoyl-L-alanyl-D-glutamyl-meso-2,6-diaminopimeloyl-D-alanyl-D-alanine + UMP in the cytosol. Phospho-N-acetylmuramoyl-pentapeptide-transferase (meso-2,6-diaminopimelate) (EC 2.7.8.13), encoded by mraY [ECOLIN_RS00465].
- Undecaprenyl phosphate + Uridine 5''-diphospho-{beta}-4-deoxy-4-formamido-L-arabinose → Undecaprenyl phosphate-4-amino-4-formyl-L-arabinose + UDP in the cytosol. Undecaprenyl phosphate-L-Ara4FN transferase, encoded by arnC [ECOLIN_RS13130].
- H2O + Undecaprenyl phosphate-4-amino-4-formyl-L-arabinose → Undecaprenyl phosphate-4-amino-4-deoxy-L-arabinose + Formate in the cytosol. Undecaprenyl phosphate-L-Ara4FN formylase, encoded by arnD [ECOLIN_RS13140].
- Undecaprenyl phosphate + Uridine 5''-diphospho-{beta}-4-deoxy-4-amino-L-arabinose → Undecaprenyl phosphate-4-amino-4-deoxy-L-arabinose + UDP in the cytosol. Undecaprenyl phosphate 4-amino-4-deoxy L-arabinose synthase, encoded by arnC [ECOLIN_RS13130].
- Glyceraldehyde 3-phosphate + H2O → D-Glyceraldehyde + Phosphate in the cytosol. Glyceraldehyde-3-phosphate phosphatase, encoded by hxpB [ECOLIN_RS09640].
- Sedoheptulose 7-phosphate + ATP → Sedoheptulose 1,7-bisphosphate + ADP + H+ in the cytosol. Phosphofructokinase (s7p) (EC 2.7.1.11), encoded by pfkA [ECOLIN_RS22555].
- ATP + Alpha-D-Ribose 5-phosphate ⇌ AMP + H+ + 5-Phospho-alpha-D-ribose 1-diphosphate in the cytosol. Phosphoribosylpyrophosphate synthetase (EC 2.7.6.1), encoded by prs [ECOLIN_RS07300].
- H2O + Alpha-D-Ribose 5-phosphate → Phosphate + D-Ribose in the cytosol. Ribose 5-phosphate phosphatase, encoded by ybiV [ECOLIN_RS04375] or yqaB [ECOLIN_RS15000] or umpH [ECOLIN_RS03605] or hxpA [ECOLIN_RS13310] or yidA [ECOLIN_RS21290].
- D-Ribose + ATP → Alpha-D-Ribose 5-phosphate + ADP + H+ in the cytosol. Ribokinase (EC 2.7.1.15), encoded by rbsK [ECOLIN_RS21570].
- Alpha-D-Ribose 5-phosphate ⇌ D-Ribulose 5-phosphate in the cytosol. Ribose-5-phosphate isomerase (EC 5.3.1.6), encoded by rpiA [ECOLIN_RS16215] or rpiB [ECOLIN_RS23690].
- D-Ribulose 5-phosphate ⇌ D-Arabinose 5-phosphate in the cytosol. Arabinose-5-phosphate isomerase (EC 5.3.1.13), encoded by kdsD [ECOLIN_RS18400] or gutQ [ECOLIN_RS15105].
- H2O + D-Ribulose 5-phosphate → Phosphate + D-Ribulose in the cytosol. Ribulose-5-Phosphate Phosphatase, encoded by hxpA [ECOLIN_RS13310].
- D Arabinose ⇌ D-Ribulose in the cytosol. L-fucose isomerase (EC 5.3.1.3), encoded by fucI [ECOLIN_RS15620].
- 2 H+ + Alpha-D-Ribose 5-phosphate + Uracil → H2O + Pseudouridine 5 phosphate in the cytosol. Pseudouridylate synthase, encoded by C_RS14815 [ECOLIN_RS14675].
- Glycolate + Ubiquinone-8 → Glyoxylate + Ubiquinol-8 in the cytosol. Glycolate oxidase, encoded by glcD [ECOLIN_RS17140] and glcE [ECOLIN_RS17135] and glcF [ECOLIN_RS17130].
- GTP + H2O → Guanosine + Inorganic triphosphate in the cytosol. Nucleoside triphosphate tripolyhydrolase, encoded by dgt [ECOLIN_RS00890].
- ATP + Cobinamide + H+ ⇌ Adenosyl cobinamide + Inorganic triphosphate in the cytosol. Cobinamide adenyltransferase (EC 2.5.1.17), encoded by btuR [ECOLIN_RS07640].
- H2O + Inorganic triphosphate → H+ + Phosphate + Diphosphate in the cytosol. Inorganic triphosphatase (EC 3.6.1.25), encoded by ppx [ECOLIN_RS14205] or umpG [ECOLIN_RS15345].
- (R)-2,3-Dihydroxy-3-methylbutanoate + Nicotinamide adenine dinucleotide phosphate ⇌ (S)-2-Acetolactate + H+ + Nicotinamide adenine dinucleotide phosphate - reduced in the cytosol. Ketol-acid reductoisomerase (2,3-dihydroxy-3-methylbutanoate) (EC 1.1.1.86, 1.1.1.383), encoded by ilvC [ECOLIN_RS21680].
- 4-Amino-5-hydroxymethyl-2-methylpyrimidine + ATP → 4-Amino-2-methyl-5-phosphomethylpyrimidine + ADP + H+ in the cytosol. Hydroxymethylpyrimidine kinase (ATP) (EC 2.7.1.49), encoded by thiD [ECOLIN_RS12335] or pdxK [ECOLIN_RS13890].
- 4-Amino-2-methyl-5-phosphomethylpyrimidine + ATP → 2-Methyl-4-amino-5-hydroxymethylpyrimidine diphosphate + ADP in the cytosol. Phosphomethylpyrimidine kinase (EC 2.7.4.7), encoded by thiD [ECOLIN_RS12335].
- 2-Methyl-4-amino-5-hydroxymethylpyrimidine diphosphate + H2O → 4-Amino-2-methyl-5-phosphomethylpyrimidine + H+ + Phosphate in the cytosol. 2-Methyl-4-amino-5-hydroxymethylpyrimidine diphosphatase, encoded by cof [ECOLIN_RS02670] or nudJ [ECOLIN_RS06630].
- (S)-2-Aceto-2-hydroxybutanoate + H+ + Nicotinamide adenine dinucleotide phosphate - reduced ⇌ (R)-2,3-Dihydroxy-3-methylpentanoate + Nicotinamide adenine dinucleotide phosphate in the cytosol. Ketol-acid reductoisomerase (2-Acetolactate) (EC 1.1.1.86), encoded by ilvC [ECOLIN_RS21680].
- ADPglucose → Glycogen + ADP + H+ in the cytosol. Glycogen synthase (ADPGlc) (EC 2.4.1.21), encoded by glgA [ECOLIN_RS19625].
- Glycogen + Phosphate → D-Glucose 1-phosphate in the cytosol. Glycogen phosphorylase, encoded by glgP [ECOLIN_RS19620] or malP [ECOLIN_RS19515].
- D-Glucose 1-phosphate + H2O → D-Glucose + Phosphate in the cytosol. Glucose-1-phosphatase (EC 3.1.3.10), encoded by hxpA [ECOLIN_RS13310] or yihX [ECOLIN_RS22375] or yidA [ECOLIN_RS21290].
- D-Glucose ⇌ D-Fructose in the cytosol. Xylose isomerase (EC 5.3.1.5), encoded by xylA [ECOLIN_RS20390].
- Maltoheptaose + Phosphate ⇌ D-Glucose 1-phosphate + Maltohexaose in the cytosol. Maltodextrin phosphorylase (maltoheptaose) (EC 2.4.1.1), encoded by malP [ECOLIN_RS19515].
- Maltohexaose + Phosphate ⇌ D-Glucose 1-phosphate + Maltopentaose in the cytosol. Maltodextrin phosphorylase (maltohexaose) (EC 2.4.1.1), encoded by malP [ECOLIN_RS19515].
- Maltopentaose + Phosphate ⇌ D-Glucose 1-phosphate + Maltotetraose in the cytosol. Maltodextrin phosphorylase (maltopentaose) (EC 2.4.1.1), encoded by malP [ECOLIN_RS19515].
- H2O + Maltotetraose → Maltotriose + D-Glucose in the cytosol. Maltodextrin glucosidase (maltotetraose), encoded by malZ [ECOLIN_RS02430].
- H2O + Maltotriose → Maltose + D-Glucose in the cytosol. Maltodextrin glucosidase (maltotriose) (EC 3.2.1.20), encoded by malZ [ECOLIN_RS02430].
- Maltose + Maltopentaose → Maltohexaose + D-Glucose in the cytosol. Amylomaltase (maltopentaose) (EC 2.4.1.25), encoded by malQ [ECOLIN_RS19510].
- H2O + Maltohexaose → D-Glucose + Maltopentaose in the cytosol. Maltodextrin glucosidase (maltohexaose) (EC 3.2.1.20), encoded by malZ [ECOLIN_RS02430].
- Maltopentaose + H2O → Maltotetraose + D-Glucose in the cytosol. Maltodextrin glucosidase (maltopentaose) (EC 3.2.1.20, 3.2.1.74), encoded by malZ [ECOLIN_RS02430].
- Maltose + Maltotetraose → D-Glucose + Maltopentaose in the cytosol. Amylomaltase (maltotetraose) (EC 2.4.1.25), encoded by malQ [ECOLIN_RS19510].
- Maltose + Maltohexaose → D-Glucose + Maltoheptaose in the cytosol. Amylomaltase (maltohexaose) (EC 2.4.1.25), encoded by malQ [ECOLIN_RS19510].
- H2O + Maltoheptaose → D-Glucose + Maltohexaose in the cytosol. Maltodextrin glucosidase (maltoheptaose) (EC 3.2.1.20), encoded by malZ [ECOLIN_RS02430].
- Maltose + Maltotriose → D-Glucose + Maltotetraose in the cytosol. Amylomaltase (maltotriose) (EC 2.4.1.25), encoded by malQ [ECOLIN_RS19510].
- Glycogen → Branching glycogen in the cytosol. 1,4-alpha-glucan branching enzyme (glycogen -> bglycogen) (EC 2.4.1.18), encoded by glgB [ECOLIN_RS19640].
- Branching glycogen + Phosphate → D-Glucose 1-phosphate in the cytosol. Glycogen phosphorylase (EC 2.4.1.1), encoded by malP [ECOLIN_RS19515] or glgP [ECOLIN_RS19620].
- Branching glycogen → Glycogen in the cytosol. Glycogen debranching enzyme (bglycogen -> glycogen) (EC 2.4.1.18), encoded by glgX [ECOLIN_RS19635].
- CMP + H2O → Cytosine + Alpha-D-Ribose 5-phosphate in the cytosol. CMP nucleosidase (EC 3.2.2.10), no gene assigned.
- H+ + Malonyl-[acyl-carrier protein] → Acetyl-ACP + CO2 in the cytosol. Malonyl-ACP decarboxylase (EC 4.1.1.87), encoded by fabB [ECOLIN_RS13460].
- Lactose + H2O → D-Galactose + D-Glucose in the cytosol. B-galactosidase (EC 3.2.1.23, 3.2.1.108), encoded by lacZ [ECOLIN_RS02190].
- (S)-Dihydroorotate + Ubiquinone-8 → Orotate + Ubiquinol-8 in the cytosol. Dihydoorotic acid dehydrogenase (quinone8), encoded by pyrD [ECOLIN_RS04965].
- 2,5-diketo-D-gluconate + H+ + Nicotinamide adenine dinucleotide phosphate - reduced → 5-Dehydro-D-gluconate + Nicotinamide adenine dinucleotide phosphate in the cytosol. 2,5-diketo-D-gluconate reductase (NADPH) (EC 1.1.1.215), encoded by ghrB [ECOLIN_RS20330].
- 5-Dehydro-D-gluconate + H+ + Nicotinamide adenine dinucleotide phosphate - reduced → D-Gluconate + Nicotinamide adenine dinucleotide phosphate in the cytosol. 5-dehydro-D-gluconate reductase (EC 1.1.1.69), encoded by idnO [ECOLIN_RS01525].
- D-Gluconate + Nicotinamide adenine dinucleotide ⇌ 5-Dehydro-D-gluconate + H+ + Nicotinamide adenine dinucleotide - reduced in the cytosol. 5-keto-D-gluconate 5-reductase, encoded by kduD [ECOLIN_RS15950] or idnO [ECOLIN_RS01525].
- Allantoin + H2O → Allantoate + H+ in the cytosol. Allantoinase (EC 3.5.2.5), encoded by allB [ECOLIN_RS02975].
- Allantoate + H2O + 2 H+ → S-ureidoglycine + CO2 + Ammonium in the cytosol. Allantoate amidinohydrolase, encoded by allC [ECOLIN_RS02995].
- H2O + S-ureidoglycine → Ammonium + (-)-Ureidoglycolate in the cytosol. Ureidoglycine aminohydrolase, encoded by allE [ECOLIN_RS02990].